Lipoprotein biosynthesis (diacylglyceryl transfer) in Streptococcus pyogenes serotype M6 (strain ATCC BAA-946 / MGAS10394)

Class: Protein modification

Member: Phosphatidylglycerol--prolipoprotein diacylglyceryl transferase, gene lgt (M6_Spy0508), UniProt Q5XD70, EC 2.5.1.145
  L-cysteinyl-[prolipoprotein] + a 1,2-diacyl-sn-glycero-3-phospho-(1'-sn-glycerol) = an S-1,2-diacyl-sn-glyceryl-L-cysteinyl-[prolipoprotein] + sn-glycerol 1-phosphate + H(+) [RHEA:56712]
  Location: Cell membrane; Multi-pass membrane protein
  Function: Catalyzes the transfer of the diacylglyceryl group from phosphatidylglycerol to the sulfhydryl group of the N-terminal cysteine of a prolipoprotein, the first step in the formation of mature lipoproteins.
  Evidence for the pathway: by sequence model
